Type: protein
Organism: Homo sapiens

Curated causal relations that act on it:
glutamic acid (small molecule) up-regulates the activity of [this protein] by chemical activation.
  Evidence (PMID 27586965; Homo sapiens): Glutamate is the major excitatory neurotransmitter in the mammalian central nervous system (CNS) and exerts its biological activity through a variety of receptors. Glutamate receptors (GluRs) are divided into two major classes on the basis of the mechanism by which they relay their signal: the ionotropic glutamate receptors (iGluRs), which are ligand-gated cation channels, and the metabotropic glutamate receptors (mGluRs) that are G protein-coupled receptors

Regulated entity: GRIK3
Identifier: Q13003
Protein name: Glutamate receptor ionotropic, kainate 3